MNXR167335: reaction in the MetaNetX namespace

Reaction: dodecanoyl-CoA + 1-(9Z-octadecenoyl)-sn-glycero-3-phosphate = 1-(9Z)-octadecenoyl-2-dodecanoyl-sn-glycero-3-phosphate + CoA
Mass and charge balanced.
Compounds:
- dodecanoyl-CoA (MNXM1092909; chebi:57375), C33H54N7O17P3S, charge -4, SMILES CCCCCCCCCCCC(=O)SCCNC(=O)CCNC(=O)[C@H](O)C(C)(C)COP(=O)([O-])OP(=O)([O-])OC[C@H]1O[C@@H](N2C=NC3=C2N=CN=C3N)[C@H](O)[C@@H]1OP(=O)([O-])[O-]
- 1-(9Z-octadecenoyl)-sn-glycero-3-phosphate (MNXM734215; chebi:74544), C21H39O7P, charge -2, SMILES CCCCCCCC/C=C\CCCCCCCC(=O)OC[C@@H](O)COP(=O)([O-])[O-]
- 1-(9Z)-octadecenoyl-2-dodecanoyl-sn-glycero-3-phosphate (MNXM66656; chebi:75076), C33H61O8P, charge -2, SMILES CCCCCCCC/C=C\CCCCCCCC(=O)OC[C@H](COP(=O)([O-])[O-])OC(=O)CCCCCCCCCCC
- CoA (MNXM727276; chebi:57287), C21H32N7O16P3S, charge -4, SMILES CC(C)(COP(=O)([O-])OP(=O)([O-])OC[C@H]1O[C@@H](N2C=NC3=C2N=CN=C3N)[C@H](O)[C@@H]1OP(=O)([O-])[O-])[C@@H](O)C(=O)NCCC(=O)NCCS

The same reaction in each source database:
- Rhea 37591: 1-(9Z-octadecenoyl)-sn-glycero-3-phosphate + dodecanoyl-CoA = 1-(9Z)-octadecenoyl-2-dodecanoyl-sn-glycero-3-phosphate + CoA
